RHEA:35147: (2R,4S)-2-methyltetrahydrofuran-2,3,3,4-tetrol(in) = (2R,4S)-2-methyltetrahydrofuran-2,3,3,4-tetrol(out)

Participants:
- (2R,4S)-2-methyltetrahydrofuran-2,3,3,4-tetrol (inside): CHEBI:44800; formula C5H10O5, charge 0; SMILES C[C@@]1(O)OC[C@H](O)C1(O)O
- (2R,4S)-2-methyltetrahydrofuran-2,3,3,4-tetrol (outside): CHEBI:44800; formula C5H10O5, charge 0; SMILES C[C@@]1(O)OC[C@H](O)C1(O)O
Reaction SMILES (left to right): C[C@@]1(O)OC[C@H](O)C1(O)O>>C[C@@]1(O)OC[C@H](O)C1(O)O
Status: approved, transport across a membrane, chemically balanced.
Cross-references: EcoCyc TRANS-RXN0-453; MetaCyc TRANS-RXN0-453

Enzymes curated in Swiss-Prot (2 proteins, 2 organisms):
- Escherichia coli (strain K12): tqsA, AI-2 transport protein TqsA (P0AFS5; curator inference; PMID:16385049)
- Shigella flexneri: tqsA, AI-2 transport protein TqsA (P0AFS6; by similarity)

Literature: PMID:16385049, PMID:20559013
